MNXR110513: R06761

Reaction: 3-Dimethylallyl-4-hydroxybenzaldehyde (MNXM5517) = 3-Dimethylallyl-beta-hydroxy-L-tyrosyl-[pcp] (MNXM6793)
Not balanced or not checked.
Compounds:
- 3-Dimethylallyl-4-hydroxybenzaldehyde (MNXM5517; chebi:31110), C12H14O2, charge 0, SMILES CC(C)=CCC1=C(O)C=CC(C=O)=C1
- 3-Dimethylallyl-beta-hydroxy-L-tyrosyl-[pcp] (MNXM6793; chebi:31114), C14H18NO3S*, charge 0, SMILES [*]SC(=O)[C@@H](N)C(O)C1=CC(CC=C(C)C)=C(O)C=C1

The same reaction in each source database:
- KEGG R06761: 3-Dimethylallyl-beta-hydroxy-L-tyrosyl-[pcp] <=> 3-Dimethylallyl-4-hydroxybenzaldehyde
- ModelSEED rxn07162 (R06761): 3-Dimethylallyl-beta-hydroxy-L-tyrosyl-[pcp] = 3-Dimethylallyl-4-hydroxybenzaldehyde
